Organism: Homo sapiens

Receptors in cell-cell communication lists:
1. PRND (Prion-like protein doppel): listed by OmniPath ligrecextra

Ligand: A0A0C4DG17